Reaction: N1,N5,N10-Triferuloyl spermidine <=> N1,N5,N10-Tri(hydroxyferuloyl) spermidine
KEGG reaction R08986

Equation:
N1,N5,N10-Triferuloyl spermidine <=> N1,N5,N10-Tri(hydroxyferuloyl) spermidine

Compounds:
  N1,N5,N10-Triferuloyl spermidine (C18071, C37H43N3O9)
  N1,N5,N10-Tri(hydroxyferuloyl) spermidine (C18072, C37H43N3O12)

Substrate-product pairs:
  N1,N5,N10-Triferuloyl spermidine / N1,N5,N10-Tri(hydroxyferuloyl) spermidine (RC02393)

Pathways:
  Phenylpropanoid biosynthesis (map00940)
  Biosynthesis of secondary metabolites (map01110)

Enzymes:
  (EC 1.14.13.-)

Orthologs:
  cytochrome P450 family 98 subfamily A8 (CYP98A8, K15506): Arabidopsis CYP98A8

Comment:
  incomplete reaction
